Nfix mouse PMID:29437824
GO-CAM causal activity model. Organism: Mus musculus.

Activities:
1. activity of Nfix [PMID 29437824]
   occurs in: neural stem cell [PMID 29437824]
   part of: neuron differentiation [PMID 29437824]
2. activity of Nfix [PMID 29437824]
   occurs in: neural progenitor cell [PMID 29437824]
   part of: neuron differentiation [PMID 29437824]
3. activity of Nfix [PMID 29437824]
   part of: neuroblast differentiation [PMID 29437824]
4. activity of Nfix [PMID 29437824]
   part of: negative regulation of neuron apoptotic process [PMID 29437824]
5. activity of Nfix [PMID 29437824]
   part of: oligodendrocyte differentiation [PMID 29437824]
6. activity of Nfix [PMID 29437824]
   occurs in: hippocampus [PMID 29437824]
7. activity of Nfix [PMID 29437824]
   part of: memory [PMID 29437824]

Gene products: Nfix